Reaction: ATP:1D-myo-inositol-1,4,5-trisphosphate 6-phosphotransferase
KEGG reaction R05800

[Equation]
ATP + D-myo-Inositol 1,4,5-trisphosphate <=> ADP + 1D-myo-Inositol 1,4,5,6-tetrakisphosphate

[Compounds]
  ATP (C00002, C10H16N5O13P3)
  ADP (C00008, C10H15N5O10P2)
  D-myo-Inositol 1,4,5-trisphosphate (C01245, C6H15O15P3)
  1D-myo-Inositol 1,4,5,6-tetrakisphosphate (C11555, C6H16O18P4)

[Substrate-product pairs]
  ATP / ADP (RC00002)
  D-myo-Inositol 1,4,5-trisphosphate / 1D-myo-Inositol 1,4,5,6-tetrakisphosphate (RC00078)

[Pathways]
  Inositol phosphate metabolism (map00562)
  Metabolic pathways (map01100)

[Enzymes]
  inositol-polyphosphate multikinase (EC 2.7.1.151)

[Orthologs]
  inositol-polyphosphate multikinase (IPMK, IPK2, K00915): human IPMK; budding yeast ARG82; Arabidopsis IPK2a, IPK2BETA

[Cross-references]
  RHEA: 17720
